Type: microRNA
Organism: Homo sapiens

Targets:
[this microRNA] represses the expression of STAT3 by post transcriptional regulation. PMID 36157880

Regulator: hsa-miR-20b-5p
Identifier: URS00002B3783_9606